Septin4 (septin 4)
Mus musculus, PhosphoSitePlus regulatory sites

Protein type: Apoptosis; Cell development/differentiation; Cytoskeletal; Hydrolase
UniProt: P28661

Modified sites with a known effect (1):
- S100 phosphorylation: FSAPAPLsPSSRPRS | process: cell motility, altered | PMID 26590424
